Reaction: a reduced flavin (MNXM728238) + progesterone (MNXM730474) + O2 (MNXM735438) = an oxidized flavin (MNXM729100) + 21-hydroxyprogesterone (MNXM730534) + H2O (WATER)
Not balanced or not checked.
Compounds:
- a reduced flavin (MNXM728238; chebi:62787), C12H11N4O2*, charge 0, SMILES [*]N1C2=CC(C)=C(C)C=C2NC2=C1NC(=O)NC2=O
- progesterone (MNXM730474; chebi:17026), C21H30O2, charge 0, SMILES CC(=O)[C@H]1CC[C@H]2[C@@H]3CCC4=CC(=O)CC[C@]4(C)[C@H]3CC[C@]12C
- O2 (MNXM735438; chebi:15379), O2, charge 0, SMILES O=O
- an oxidized flavin (MNXM729100; chebi:60531), C12H8N4O2*, charge -1, SMILES [*]N1C2=CC(C)=C(C)C=C2N=C2C(=O)[N-]C(=O)N=C21
- 21-hydroxyprogesterone (MNXM730534; chebi:16973), C21H30O3, charge 0, SMILES C[C@]12CC[C@H]3[C@@H](CCC4=CC(=O)CC[C@@]43C)[C@@H]1CC[C@@H]2C(=O)CO
- H2O (WATER; mnx:WATER), H2O, charge 0, SMILES [H]O[H]

The same reaction in each source database:
- MetaCyc: progesterone + a reduced [NADPH-hemoprotein reductase] + dioxygen => 11-deoxycorticosterone + an oxidized [NADPH-hemoprotein reductase] + H2O

Names: steroid 21-monooxygenase
EC numbers: 1.14.14.16 (steroid 21-monooxygenase)
Source identifiers: MetaCyc RXN66-358
MetaNetX MNXR192334
